# LTC4S
Organism: Homo sapiens
Identifier: Q16873
Protein name: Leukotriene C4 synthase

Regulation collected from pathway and interaction resources:
GSK3A (Glycogen synthase kinase-3 alpha) activates LTC4S [SignaLink3; PMID 19740771, 23331499]
RPS6KB1 (Ribosomal protein S6 kinase beta-1) inhibits LTC4S [PhosphoSite, RLIMS-P, SIGNOR, iPTMnet; PMID 27365393]
SP1 (Transcription factor Sp1) induces transcription of LTC4S [DoRothEA-A, HTRI, HTRIdb, ORegAnno, RegNetwork, TFactS, TRED, TRRD, TRRUST, DoRothEA confidence A; PMID 10722737, 10919991]
KLF6 (Krueppel-like factor 6) induces transcription of LTC4S [ORegAnno, TRRUST, DoRothEA confidence A; PMID 10722737]
NFKB1 (Nuclear factor NF-kappa-B p105 subunit) represses transcription of LTC4S [TRRUST, DoRothEA confidence D; PMID 12574384]
RELA (Transcription factor p65) represses transcription of LTC4S [TRRUST, DoRothEA confidence D; PMID 12574384]
SP3 (Transcription factor Sp3) induces transcription of LTC4S [DoRothEA-A, HTRI, HTRIdb, RegNetwork, TFactS, TRED, TRRD, TRRUST, DoRothEA confidence A; PMID 10919991]
Transcription factors without a cited paper, each regulates transcription of LTC4S: ETS1 [HOCOMOCO, RegNetwork, TRED, DoRothEA confidence C]
Phosphorylation at Ser36 by RPS6KB1 [PhosphoSite, RLIMS-P, SIGNOR; PMID 27365393]
Binding partners, no direction known: ALOX5 [InnateDB, Lit-BM-17; PMID 19233132]; LTC4S [BioGRID, DIP, HINT, HPRD, InnateDB, IntAct, Lit-BM-17; PMID 17632546, 17632548, 22139193, 15530365, 10591082, 19233132, 31415176]; MGST1 [HPRD, InnateDB; PMID 11034337, 7663172, 8954909]

Intercellular roles and location: intracellular, receptor, transmembrane
SignaLink pathways: Notch